EC 5.3.3.10: 5-carboxymethyl-2-hydroxymuconate DELTA-isomerase (BRENDA)
Reaction: 5-Carboxymethyl-2-hydroxymuconate = (3E,5R)-5-carboxy-2-oxohept-3-enedioate
Class: Isomerases > Intramolecular oxidoreductases > Transposing C=C bonds
Synonyms: 5-(Carboxymethyl)-2-hydroxymuconate isomerase, 5-Carboxymethyl-2-hydroxymuconate isomerase, 5-carboxymethyl-2-hydroxymuconic acid isomerase, CHM isomerase, CHMI, CMH isomerase, Isomerase, 5-carboxymethyl-2-hydroxymuconate
BRENDA pathways: 4-hydroxyphenylacetate degradation
KEGG pathways: Microbial metabolism in diverse environments; Tyrosine metabolism
MetaCyc pathways: 4-hydroxyphenylacetate degradation

Protein in Escherichia coli: studied in [Garrido-Pertierra 1981, Wigley 1989, Roper 1990, Johnson 1995, Poelarends 2008]
Reaction and mechanism in Escherichia coli: 5-carboxymethyl-2-hydroxymuconate = (3E,5R)-5-carboxy-2-oxohept-3-enedioate (mechanism) [Johnson 1995]
Natural substrates and products in Escherichia coli: 5-carboxymethyl-2-hydroxymuconate -> ? (enzyme of the 4-hydroxyphenylacetate meta-cleavage pathway) [Garrido-Pertierra 1981]; 5-carboxymethyl-2-hydroxymuconate -> ? (enzyme of homoprotocatechuate catabolic pathway) [Roper 1990]; 5-carboxymethyl-2-hydroxymuconate -> ? (reaction in homoprotocatechuate meta-fission pathway) [Johnson 1995]
Substrates and products in Escherichia coli: 5-carboxymethyl-2-hydroxymuconate -> 5-carboxy-2-oxohept-3-enedioate [Garrido-Pertierra 1981, Wigley 1989, Roper 1990]; 5-carboxymethyl-2-hydroxymuconate -> 5-carboxy-2-oxohept-3-enedioate (product: R-configuration at C-5) [Johnson 1995]
Activators (+) in Escherichia coli: enzyme is active in absence of Mg2+ [Garrido-Pertierra 1981]
KM in Escherichia coli: 0.3 mM for 5-Carboxymethyl-2-hydroxymuconate [Garrido-Pertierra 1981]
Specific activity in Escherichia coli: 108 µmol/min/mg [Garrido-Pertierra 1981]; 148.3 µmol/min/mg [Roper 1990]
Subunits in Escherichia coli: dimer (2 * 14044, calculation from nucleotide sequence) [Roper 1990]; dimer (2 * 14000, SDS-PAGE) [Roper 1990]; trimer [Poelarends 2008]
Molecular weight in Escherichia coli: 14000 Da (2 * 14000, SDS-PAGE) [Roper 1990]; 14044 Da (2 * 14044, calculation from nucleotide sequence) [Roper 1990]; 30000 Da (gel filtration) [Roper 1990]
pH optimum in Escherichia coli: 8-9 [Garrido-Pertierra 1981]; 7.6 [Roper 1990]
Storage in Escherichia coli: 4°C, stable for at least 4 weeks [Roper 1990]
Names used in Escherichia coli: 5-(Carboxymethyl)-2-hydroxymuconate isomerase [Poelarends 2008]; CHMI [Poelarends 2008]

Protein in Pseudomonas putida: studied in [Martin 1985]
Natural substrates and products in Pseudomonas putida: 5-carboxymethyl-2-hydroxymuconate -> ? (enzyme of the 4-hydroxyphenylacetate meta-cleavage pathway) [Martin 1985]
Substrates and products in Pseudomonas putida: 5-carboxymethyl-2-hydroxymuconate -> 5-carboxy-2-oxohept-3-enedioate [Martin 1985]
Activators (+) in Pseudomonas putida: enzyme is active in absence of Mg2+ [Martin 1985]
KM in Pseudomonas putida: 0.28 mM for 5-Carboxymethyl-2-hydroxymuconate [Martin 1985]
Specific activity in Pseudomonas putida: 122.1 µmol/min/mg [Martin 1985]
Molecular weight in Pseudomonas putida: 38000 Da (gel filtration) [Martin 1985]
pH optimum in Pseudomonas putida: 8 [Martin 1985]
pH range in Pseudomonas putida: 6.5-9 (pH 6.5: about 30% of maximal activity, pH 7: about 85% of maximal activity, pH 9.0: about 45% of maximal activity) [Martin 1985]
Storage in Pseudomonas putida: 5°C, 0.01 M Na2HPO4-KH2PO4 buffer, pH 7.0, 1 mM dithiothreitol, stable for at least 1 month [Martin 1985]

References:
[Martin 1985] Martin, M.L.; Garrido-Pertierra, A. Isomerase and decarboxylase activities in the 4-hydroxyphenylacetate catabolic pathway of Pseudomonas putida (1985), Z. Naturforsch. C, 40, 503-508.
[Garrido-Pertierra 1981] Garrido-Pertierra, A.; Cooper, R.A. Identification and purification of distinct isomerase and decarboxylase enzymes involved in the 4-hydroxyphenylacetate catabolic pathway of Escherichia coli (1981), Eur. J. Biochem., 117, 581-584.
[Wigley 1989] Wigley, D.B.; Roper, D.I.; Cooper, R.A. Preliminary crystallographic analysis of 5-carboxymethyl-2-hydroxymuconate isomerase from Escherichia coli (1989), J. Mol. Biol., 210, 881-882.
[Roper 1990] Roper, D.I.; Cooper, R.A. Purification, some properties and nucleotide sequence of 5-carboxymethyl-2-hydroxymuconate isomerase of Escherichia coli (1990), FEBS Lett., 266, 63-66.
[Johnson 1995] Johnson, W.H.; Hajipour, G.; Whitman, C.P. Stereochemical studies of 5-(carboxymethyl)-2-hydroxymuconate isomerase and 5-(carboxymethyl)-2-oxo-3-hexene-1,6-dioate decarboxylase from Escherichia coli C: mechanistic and evolutionary implications (1995), J. Am. Chem. Soc., 117, 8719-8726.
[Poelarends 2008] Poelarends, G.J.; Veetil, V.P.; Whitman, C.P. The chemical versatility of the beta-alpha-beta fold: catalytic promiscuity and divergent evolution in the tautomerase superfamily (2008), Cell. Mol. Life Sci., 65, 3606-3618.